Organism: Halorhodospira halophila (strain DSM 244 / SL1) (Ectothiorhodospira halophila (strain DSM 244 / SL1))

Member: Acyl carrier protein, gene acpP (Hhal_1232), UniProt A1WWE5
  Location: Cytoplasm
  Function: Carrier of the growing fatty acid chain in fatty acid biosynthesis.
  Evidence for the pathway: by sequence model
Member: 3-hydroxydecanoyl-[acyl-carrier-protein] dehydratase, gene fabA (Hhal_0017), UniProt A1WT00, EC 4.2.1.59, 5.3.3.14
  a (3R)-hydroxyacyl-[ACP] = a (2E)-enoyl-[ACP] + H2O [RHEA:13097]
  (3R)-hydroxydecanoyl-[ACP] = (2E)-decenoyl-[ACP] + H2O [RHEA:41860]
  (2E)-decenoyl-[ACP] = (3Z)-decenoyl-[ACP] [RHEA:23568]
  Location: Cytoplasm
  Function: Necessary for the introduction of cis unsaturation into fatty acids. Catalyzes the dehydration of (3R)-3-hydroxydecanoyl-ACP to E-(2)-decenoyl-ACP and then its isomerization to Z-(3)-decenoyl-ACP. Can catalyze the dehydratase reaction for beta-hydroxyacyl-ACPs with saturated chain lengths up to 16:0, being most active on intermediate chain length.
  Evidence for the pathway: by sequence model

Pathway: fatty acid biosynthesis (lipid metabolism) in Halorhodospira halophila (strain DSM 244 / SL1) (Ectothiorhodospira halophila (strain DSM 244 / SL1)).
